Organism: Rattus norvegicus (Rat)

Member: Protein phosphatase Mn(2+)-dependent 1K, gene Ppm1k, UniProt A6K136, EC 3.1.3.16, 3.1.3.52
  O-phospho-L-seryl-[3-methyl-2-oxobutanoate dehydrogenase] + H2O => L-seryl-[3-methyl-2-oxobutanoate dehydrogenase] + phosphate [RHEA:77247]
  O-phospho-L-seryl-[protein] + H2O => L-seryl-[protein] + phosphate [RHEA:20629] PMID:29779826
  Cofactors: Mn(2+)
  Location: Mitochondrion matrix
  Evidence for the pathway: experimental (PMID:29779826)

Pathway: Protein modification in Rattus norvegicus (Rat).
